Pathway figure: 14-3-3 proteins in bone biology
Paper: Versatility of 14-3-3 proteins and their roles in bone and joint-related diseases. Renpeng Zhou, et al. Bone Res. 2024;12(NA). PMC11480210, F4
Possible Homo sapiens genes, matched automatically to the figure's text: COL2A1, ACAN, COMP

Caption: Role of 14-3-3 proteins in bone biology. The specific pathways and mechanisms by which different isoforms of 14-3-3 proteins modulate the differentiation and activity of various bone-related cells, including mesenchymal stem cells (MSCs), osteoblasts, chondrocytes, and osteoclasts, are elucidated during bone development and repair. Highlighting their involvement in key cellular processes, such as MSC differentiation, chondrocyte proliferation and hypertrophy, and osteoclast differentiation, the pathways illustrate how isoforms like 14-3-3η, 14-3-3ε, and 14-3-3γ exert their influence through mechanisms like immobilization, phosphorylation, and regulation of anabolic factors or interaction with RANKL. The interconnected nature of these cellular events ultimately contributes to bone formation and homeostasis. Figure created with BioRender.com
